Reaction: NAD(P) + O2 + abscisic alcohol = NAD(P)H + 2-cis-(+)-abscisate + H2O
Not balanced or not checked.
Compounds:
- NAD(P) (MNXM137; metacycM:NAD-P-OR-NOP), C21H25N7O14P2*, charge -1, SMILES [*]O[C@@H]1[C@H](O)[C@@H](COP(=O)([O-])OP(=O)([O-])OC[C@H]2O[C@@H]([N+]3=CC=CC(C(N)=O)=C3)[C@H](O)[C@@H]2O)O[C@H]1N1C=NC2=C(N)N=CN=C21
- O2 (MNXM735438; chebi:15379), O2, charge 0, SMILES O=O
- abscisic alcohol (MNXM739535; chebi:22145), C15H22O3, charge 0, SMILES CC1=CC(=O)CC(C)(C)[C@@]1(O)/C=C/C(C)=C\CO
- NAD(P)H (MNXM162231; metacycM:NADH-P-OR-NOP), C21H26N7O14P2*, charge -2, SMILES [*]O[C@@H]1[C@H](O)[C@@H](COP(=O)([O-])OP(=O)([O-])OC[C@H]2O[C@@H](N3C=CCC(C(N)=O)=C3)[C@H](O)[C@@H]2O)O[C@H]1N1C=NC2=C1N=CN=C2N
- 2-cis-(+)-abscisate (MNXM725931; chebi:37569), C15H19O4, charge -1, SMILES CC1=CC(=O)CC(C)(C)[C@@]1(O)/C=C/C(C)=C\C(=O)[O-]
- H2O (WATER; mnx:WATER), H2O, charge 0, SMILES [H]O[H]

The same reaction in each source database:
- ModelSEED: O2 + Abscisic alcohol + NAD-P-OR-NOP = H2O + (-)-ABA + NADH-P-OR-NOP

Names: cis-abscisic alcohol monooxygenase; RXN4FS-22.c
EC numbers: 1.14.13.-
Source identifiers: ModelSEED rxn26766
MetaNetX MNXR177891
